Left side:
- medicagenate: CHEBI:234188; formula C30H44O6, charge -2; SMILES CC1(C)CC[C@]2(C(=O)[O-])CC[C@]3(C)C(=CC[C@@H]4[C@@]5(C)C[C@H](O)[C@H](O)[C@@](C)(C(=O)[O-])[C@@H]5CC[C@]43C)[C@@H]2C1
- UDP-alpha-D-glucuronate [UDP-α-D-glucuronate(3−)]: CHEBI:58052; formula C15H19N2O18P2, charge -3; SMILES O=C([O-])[C@H]1O[C@H](OP(=O)([O-])OP(=O)([O-])OC[C@H]2O[C@@H](n3ccc(=O)[nH]c3=O)[C@H](O)[C@@H]2O)[C@H](O)[C@@H](O)[C@@H]1O
Right side:
- 3-O-(beta-D-glucuronosyl)-medicagenate [3-O-(β-D-glucuronosyl)-medicagenate(3−)]: CHEBI:234189; formula C36H51O12, charge -3; SMILES CC1(C)CC[C@]2(C(=O)[O-])CC[C@]3(C)C(=CC[C@@H]4[C@@]5(C)C[C@H](O)[C@H](O[C@@H]6O[C@H](C(=O)[O-])[C@@H](O)[C@H](O)[C@H]6O)[C@@](C)(C(=O)[O-])[C@@H]5CC[C@]43C)[C@@H]2C1
- UDP [UDP(3−)]: CHEBI:58223; formula C9H11N2O12P2, charge -3; SMILES O=c1ccn([C@@H]2O[C@H](COP(=O)([O-])OP(=O)([O-])[O-])[C@@H](O)[C@H]2O)c(=O)[nH]1
- H(+) [hydron]: CHEBI:15378; formula H, charge 1; SMILES [H+]
Reaction SMILES (left to right): [H][C@]12CC=C3[C@]4([H])CC(C)(C)CC[C@]4(C(=O)[O-])CC[C@@]3(C)[C@]1(C)CC[C@]1([H])[C@]2(C)C[C@H](O)[C@H](O)[C@@]1(C)C(=O)[O-].O=C1C=CN([C@@H]2O[C@H](COP(=O)([O-])OP(=O)([O-])O[C@H]3O[C@H](C(=O)[O-])[C@@H](O)[C@H](O)[C@H]3O)[C@@H](O)[C@H]2O)C(=O)N1>>[H][C@]12CC=C3[C@]4([H])CC(C)(C)CC[C@]4(C(=O)[O-])CC[C@@]3(C)[C@]1(C)CC[C@]1([H])[C@]2(C)C[C@H](O)[C@H](O[C@@H]2O[C@H](C(=O)[O-])[C@@H](O)[C@H](O)[C@H]2O)[C@@]1(C)C(=O)[O-].O=C1C=CN([C@@H]2O[C@H](COP(=O)([O-])OP(=O)([O-])[O-])[C@@H](O)[C@H]2O)C(=O)N1.[H+]
Status: approved, chemically balanced.

Literature: PMID:32424305

These participants make up RHEA:85079: medicagenate + UDP-alpha-D-glucuronate = 3-O-(beta-D-glucuronosyl)-medicagenate + UDP + H(+)
